flavodoxin II
KEGG ortholog K03840
Symbol: fldB

Functional classification
KEGG Orthology (KO) > Not Included in Pathway or Brite > Unclassified: metabolism > Energy metabolism

Genes in model organisms
Escherichia coli K-12 MG1655: fldB

Cross-references
COG: COG0716
